MNXR177876: RXN3O-4110.c

Reaction: 4alpha-methylzymosterol (MNXM1104216) + Acceptor (MNXM8975) = 3-dehydro-4alpha-methylzymosterol (MNXM1371246) + a reduced two electron carrier (MNXM36)
Not balanced or not checked.
EC numbers: 1.1.1.270 (3beta-hydroxysteroid 3-dehydrogenase)

The same reaction in each source database:
- ModelSEED rxn26741 (RXN3O-4110.c): 3-Keto-4-methylzymosterol + Donor-H2 = 4-methylzymosterol + Acceptor
- ModelSEED rxn26742 (RXN3O-4110.r): 3-Keto-4-methylzymosterol + Donor-H2 = 4-methylzymosterol + Acceptor
